4-phenylbutyl isothiocyanate
Rattus norvegicus, Comparative Toxicogenomics Database, MeSH C081629

Effects on cell and tissue processes:
- 4-phenylbutyl isothiocyanate inhibits the reaction [4-(N-methyl-N-nitrosamino)-1-(3-pyridyl)-1-butanone results in increased DNA methylation], in Lung (PMID 1893372)
- 4-phenylbutyl isothiocyanate inhibits the reaction [4-(N-methyl-N-nitrosamino)-1-(3-pyridyl)-1-butanone results in increased DNA methylation], in Nose (PMID 1893372)
